# ArsR family transcriptional regulator
KEGG ortholog K07721

[Functional classification]
KEGG Orthology (KO) > Brite Hierarchies > Protein families: genetic information processing > Transcription factors
Transcription factors > Prokaryotic type > Helix-turn-helix > ArsR family

[Cross-references]
COG: COG1777
